One subsystem of iECO111_1330, a genome-scale metabolic model of Escherichia coli O111:H- str. 11128: 9 reactions and 8 genes.

reaction | equation | compartment | EC | gene rule | PMID
Aminoacetone:oxygen oxidoreductase(deaminating)(flavin-containing) | Aminoacetone + H2O + O2 → Hydrogen peroxide + Methylglyoxal + Ammonium | cytosol | 1.4.3.4, 1.4.3.21, 1.4.3.6 | - | -
Aldose reductase (methylglyoxal) | H+ + Methylglyoxal + Nicotinamide adenine dinucleotide phosphate - reduced → Acetol cytosol + Nicotinamide adenine dinucleotide phosphate | cytosol | 1.1.1.- | dkgA or dkgB or yeaE or yghZ | -
D-Lactaldehyde:NAD+ 1-oxidoreductase | H+ + Methylglyoxal + Nicotinamide adenine dinucleotide - reduced → D-Lactaldehyde + Nicotinamide adenine dinucleotide | cytosol | 1.1.1.79, 1.1.1.78 | gldA | -
Lacaldehyde reductase (R-propane-1,2-diol forming) | H+ + D-Lactaldehyde + Nicotinamide adenine dinucleotide - reduced ⇌ (R)-Propane-1,2-diol + Nicotinamide adenine dinucleotide | cytosol | 1.1.1.77 | - | -
L-Lactaldehyde:NADP+ 1-oxidoreductase | H+ + Methylglyoxal + Nicotinamide adenine dinucleotide phosphate - reduced → L-Lactaldehyde + Nicotinamide adenine dinucleotide phosphate | cytosol | 1.1.1.283, 1.2.1.49 | - | -
Lactoylglutathione lyase | Reduced glutathione + Methylglyoxal → (R)-S-Lactoylglutathione | cytosol | 4.4.1.5 | gloA | -
Hydroxyacylglutathione hydrolase | H2O + (R)-S-Lactoylglutathione → Reduced glutathione + H+ + D-Lactate | cytosol | 3.1.2.6 | gloB | -
Glyoxalase III | H2O + Methylglyoxal → H+ + D-Lactate | cytosol | 4.2.1.130 | - | -
Methylglyoxal synthase | Dihydroxyacetone phosphate → Methylglyoxal + Phosphate | cytosol | 4.2.3.3 | mgsA | -

Subsystem: Methylglyoxal Metabolism